A biosynthetic gene cluster
Organism: Pseudomonas putida (NCBI taxon 303)
Biosynthetic class: NRPS, Type I
Locus: MT511054.1, positions 1-47772
Annotation: completeness unknown, quality questionable.

Genes, in cluster order
usp (QMN69929.1; 296 aa, - strand): Usp
psoT (QMN69930.1; 469 aa, - strand): PsoT. predicted role: transport
psoR1 (QMN69931.1; 256 aa, - strand): PsoR1
psoA (QMN69932.1; 2116 aa, + strand): PsoA. predicted role: biosynthetic; domain order Condensation_Starter - AMP-binding - PCP - Condensation_Dual - AMP-binding - PCP
psoB (QMN69933.1; 7431 aa, + strand): PsoB. predicted role: biosynthetic; domain order Condensation_Dual - AMP-binding - PCP - Condensation_Dual - AMP-binding - PCP - Condensation_Dual - AMP-binding - PCP - Condensation_Dual - AMP-binding - PCP - Condensation_Dual - AMP-binding - PCP - Condensation_Dual - AMP-binding - PCP - Condensation_Dual - AMP-binding - PCP
psoC (QMN69934.1; 3773 aa, + strand): PsoC. predicted role: biosynthetic; domain order Condensation_Dual - AMP-binding - PCP - Condensation_LCL - AMP-binding - PCP - Condensation_LCL - AMP-binding - PCP - Thioesterase - Thioesterase
psoD (QMN69935.1; 387 aa, + strand): PsoD. predicted role: transport
psoE (QMN69936.1; 667 aa, + strand): PsoE. predicted role: transport
psoR2 (QMN69937.1; 214 aa, - strand): PsoR2

References: PMID 32524747, doi:10.1111/1462-2920.15127

This cluster makes putisolvin III, putisolvin IV, putisolvin V (MIBiG BGC0002521).

Compounds
putisolvin III: C65H113N13O19, 1379.8276 Da; SMILES CCCCCC(=O)NC(CC(C)C)C(=O)NC(CCC(=O)O)C(=O)NC(CC(C)C)C(=O)NC(CC(C)C)C(=O)NC(CCC(N)=O)C(=O)NC(CO)C(=O)NC(C(=O)NC(CC(C)C)C(=O)NC1COC(=O)C(CO)NC(=O)C(C(C)C)NC(=O)C(CC(C)C)NC1=O)C(C)C; structure evidence: Mass spectrometry [doi:10.1111/1462-2920.15127]; database ids npatlas:NPA032997
putisolvin IV: C66H115N13O19, 1393.8432 Da; SMILES CC(C)CC(NC(=O)CCCCC)C(=O)NC(CCC(=O)O)C(=O)NC(CC(C)C)C(=O)NC(CC(C)C)C(=O)NC(CCC(=O)O)C(=O)NC(CO)C(=O)NC(C(C)C)C(=O)NC(CC(C)C)C(=O)NC1COC(=O)C(CO)NC(=O)C(NC(=O)C(NC1=O)CC(C)C)C(C)CC; structure evidence: Mass spectrometry [doi:10.1111/1462-2920.15127]; database ids npatlas:NPA032996
putisolvin V: C66H115N13O19, 1393.8432 Da; SMILES CCCCCC(=O)NC(CC(C)C)C(=O)NC(CCC(=O)O)C(=O)NC(CC(C)C)C(=O)NC(CC(C)C)C(=O)NC(CCC(N)=O)C(=O)NC(CO)C(=O)NC(C(=O)NC(CC(C)C)C(=O)NC1COC(=O)C(CO)NC(=O)C(CC(C)C)NC(=O)C(CC(C)C)NC1=O)C(C)C; structure evidence: Mass spectrometry [doi:10.1111/1462-2920.15127]; database ids npatlas:NPA032998